Ortholog: alpha peroxisome proliferator-activated receptor gamma coactivator 1-alpha
KEGG ortholog K07202
Symbol: PPARGC1A, PGC1A

[Pathways]
  AMPK signaling pathway (map04152)
  Longevity regulating pathway (map04211)
  Apelin signaling pathway (map04371)
  Thermogenesis (map04714)
  Insulin signaling pathway (map04910)
  Adipocytokine signaling pathway (map04920)
  Glucagon signaling pathway (map04922)
  Insulin resistance (map04931)
  Alcoholic liver disease (map04936)
  Huntington disease (map05016)

[Functional classification]
  KEGG Orthology (KO) > Brite Hierarchies > Protein families: genetic information processing > Mitochondrial biogenesis
  Mitochondrial biogenesis > Mitochondrial quality control factors > Regulator of mitochondrial biogenesis > Coactivators

[Genes in model organisms]
  Homo sapiens (human): PPARGC1A
  Mus musculus (house mouse): Ppargc1a
  Rattus norvegicus (rat): Ppargc1a
  Danio rerio (zebrafish): ppargc1a

[Cross-references]
  GO: 0030374

[References]
  Esterbauer H et al. Human peroxisome proliferator activated receptor gamma coactivator 1 (PPARGC1) gene: cDNA sequence, genomic organization, chromosomal localization, and tissue expression. Genomics 62:98-102 (1999) doi:10.1006/geno.1999.5977
  Knutti D et al. A tissue-specific coactivator of steroid receptors, identified in a functional genetic screen. Mol Cell Biol 20:2411-22 (2000) doi:10.1128/MCB.20.7.2411-2422.2000
